MNXR199026: reaction in the MetaNetX namespace

Reaction: 19,25-Dihydroxycucurbitadienol (MNXM1556131) = Deacetylcucurbitacin C (MNXM1556132)
Not balanced or not checked.

The same reaction in each source database:
- KEGG R12837: 19,25-Dihydroxycucurbitadienol <=> Deacetylcucurbitacin C
- MetaCyc RXN-23687: 19,25-dihydroxycucurbitadienol => deacetyl-cucurbitacin C
